Curated chemical-gene interactions, Comparative Toxicogenomics Database (part 1 of 18)
Organism: Homo sapiens

The compound results in increased expression of mRNA:
- AIM2, ARG2, ATF3, BOP1, CTH, CYP1B1, DENND2C, DNER, DRAM1, EEF1A1P5, FBXO10, GDF15, HKDC1, HMGCS1, IFI44L, LACC1, LCP1, LGR5, LRRN1, MIR3142HG, MIR34AHG, MMP1, OGA, PCDHGA1, PLEKHG4B, RAB3B, RAET1E, RND3, RPL18A, RPL23, RPL35, RPL9, RPS15A, RPS2, RPS3A, RPS5, SAMD9L, SQLE, ST8SIA4, SYT15, TUBA1A, TXNIP, WIPI1, ZNF37A, ZNF823 (PMID 39613055)
- ACOX1, ACSS1, ACSS2, CD36, FABP1, G6PC1, NAT2, NR1I2, PCK1, SLC2A2 (PMID 36156098)
- ALOX12, ATOX1, DUSP1, FOXM1, GTF2I, MPO, MPV17, PRDX1, PTGS1, TXNRD1 (PMID 32942007)
- AGTR1, ALOX5, CALCA, CCL5, EDNRA, FASLG, FGF1, NPR1, PF4 (PMID 31655124)
- CYCS, DIABLO, HIF1A, KDR, MFF, OPA1, PINK1, PPARGC1A (PMID 33962019)
- IGF1, MIR122, MIR3175, MIR3613, MIR378H, MIR4433A, MIR664B, MIR7110 (PMID 38156429)
- ACTA2, COL1A1, CTNNB1, LEF1, WNT1, WNT5A (PMID 29163160)
- CCN2, GREM1, PLS3, RBM3, THG1L (PMID 10026205)
- CASP1, GSDMD, IL18, NLRP3 (PMID 37473909)
- CXCL8, CYP1A1, MIR146A, NFKB1 (PMID 21682256)
- EP300, ERCC1, ERCC4, PARP1 (PMID 22228707)
- ICAM1, IL6, SELE, VCAM1 (PMID 15304054)
- AGER, IL1B, TNF (PMID 19557821)
- AKT1, CASP3, CXCL3 (PMID 38115276)
- CCND1, CDKN1A, TP53 (PMID 27049278)
- EGR1, FOSL1, LIF (PMID 19225232)
- GAPDH, IGF1R, INSR (PMID 7826318)
- HMGB1, S100A12, S100A8 (PMID 19833897)
- ATF6, DDIT3 (PMID 39798073)
- COL1A2, TGFB1 (PMID 17199790)
- CYBB, MYLK (PMID 34464088)
- ESR1, ESR2 (PMID 16621514)
- FAS, SREBF1 (PMID 23319015)
- FGF21, PKLR (PMID 27226639)
- NFE2L1, NFE2L2 (PMID 33838154)
- SMPD1, VEGFA (PMID 32481596)
- SNAI1, VIM (PMID 21829520)
- AQP3 (PMID 12234316)
- BAX (PMID 30802477)
- CCL2 (PMID 16143069)
- CX3CL1 (PMID 19132243)
- DNMT1 (PMID 29854080)
- EDN1 (PMID 16428915)
- F3 (PMID 35264022)
- FN1 (PMID 12388107)
- HAGLR (PMID 38088496)
- HSPA5 (PMID 16380481)
- KEAP1 (PMID 37586544)
- CCL2 (PMID 20542118)
- MIR133A1 (PMID 20520763)
- MIR141 (PMID 26548909)
- MIR145 (PMID 24223694)
- MIR200C (PMID 35607288)
- MIR32 (PMID 32959695)
- MMP9 (PMID 28478229)
- NAMPT (PMID 23536823)
- NOS2 (PMID 22363694)
- NOS3 (PMID 15490108)
- OLR1 (PMID 19878672)
- PTGS2 (PMID 14514642)
- SHC1 (PMID 21778425)
- SLC2A1 (PMID 15864539)
- SLC2A5 (PMID 12820898)
- SOX6 (PMID 36073553)
- TGFA (PMID 8638660)
- TRPM7 (PMID 24223965)

The compound results in decreased expression of mRNA:
- ACAT2, ALDH3A1, ARG2, ATOH8, BCL3, CHAC1, CTU1, CXCL8, ELFN2, FDFT1, GDF15, GZMM, ID1, ID3, IER5L, KLF2, LENG9, LOXL1, LRRC26, MKI67, MUC5AC, MYBL2, MYO1F, NEURL1B, NICOL1, NOX5, NR2F6, PTGES, RN7SK, RNA5-8SN1, RNA5-8SN4, RNU1-27P, RPS9, SCNN1A, SDF2L1, SESN2, SHC2, SPESP1-NOX5, STMN3, TMEM238, TRIB3 (PMID 39613055)
- ACE, ADAM17, ANXA5, CASP3, CDH5, EDN1, F2R, FAS, FGF2, FLT1, FN1, HIF1A, HPRT1, ITGA5, ITGAV, ITGB1, ITGB3, KDR, KIT, MMP1, OCLN, PECAM1, PLAU, PTGS2, PTK2, SERPINE1, SOD1, TEK, TFPI, THBD, THBS1, TNFSF10, VEGFA, VWF (PMID 31655124)
- CCL5, CYBA, CYGB, DUOX1, DUOX2, GPX1, IPCEF1, MT3, PNKP, PREX1, SFTPD (PMID 32942007)
- MIR1231, MIR3185, MIR4505, MIR4674, MIR4689, MIR4707, MIR4741, MIR5189, MIR6789, MIR6850 (PMID 38156429)
- BMP2, CEACAM1, SPARC (PMID 19924377)
- COL1A1, RUNX2, SPP1 (PMID 38000455)
- CPT1A, PPARGC1A (PMID 36156098)
- ESR1, ESR2 (PMID 16621514)
- HMOX1, NQO1 (PMID 37586544)
- MFN1, NFE2L2 (PMID 33962019)
- NAMPT, SIRT1 (PMID 20068143)
- BCL2 (PMID 30802477)
- CAV1 (PMID 19816600)
- CDH1 (PMID 29163160)
- MT-CYB (PMID 28478229)
- FOLR1 (PMID 19616087)
- FOXP1 (PMID 31494106)
- HNF4A (PMID 17992261)
- KRT20 (PMID 21829520)
- MIR142 (PMID 38124441)
- MIR146 (PMID 20520763)
- MIR148A (PMID 21682256)
- MIR217 (PMID 33283391)
- NOS3 (PMID 15490108)
- NR1I2 (PMID 22363694)
- PIM1 (PMID 27049278)
- PPARA (PMID 16600694)
- TUG1 (PMID 32467232)

The compound results in increased expression of protein:
- ACO1, CDKN2A, FTH1, FTL, IREB2, SLC11A2, SLC40A1, TFRC (PMID 38483099)
- CASP1, NLRP3, NR1H3, PYCARD, SREBF2, TXNIP (PMID 23647015)
- ICAM1, PRKCB, PRKCD, SELE, VCAM1 (PMID 16285992)
- CXCL8, IL6, TGFB1, VEGFA (PMID 20578705)
- SMAD4, TGFBR1, TGFBR2, TIMP2 (PMID 21367880)
- ACE, AGT, AGTR1 (PMID 16452552)
- CCL2, JUN, RELA (PMID 16600694)
- CDKN1A, F3, RB1 (PMID 35264022)
- CDKN1B, GLI1, MYC (PMID 33992720)
- ACTA2, VIM (PMID 21829520)
- AGER, S100A8 (PMID 19833897)
- ATF4, DDIT3 (PMID 39579577)
- BAX, HSPA9 (PMID 24218232)
- CAPN1, SLC4A1 (PMID 28911973)
- CASP3, NCF1 (PMID 18088078)
- CAT, SOD2 (PMID 23494737)
- COL1A1, COL4A1 (PMID 38124441)
- CYBB, NOX4 (PMID 31494106)
- CYCS, DNM1L (PMID 31115753)
- CYP2E1, GPT (PMID 39059604)
- ERCC1, ERCC4 (PMID 22228707)
- FAS, SREBF1 (PMID 23319015)
- FOS, IGF1 (PMID 38156429)
- HMOX1, NFE2L2 (PMID 21333731)
- IL1B, TNF (PMID 19557821)
- SNAI1, TWIST1 (PMID 35445903)
- AQP3 (PMID 12234316)
- ATF6 (PMID 39798073)
- CCN2 (PMID 19369054)
- CTNNB1 (PMID 29163160)
- CX3CL1 (PMID 19132243)
- CYBA (PMID 17916771)
- EDN1 (PMID 16428915)
- FASN (PMID 18482975)
- FN1 (PMID 26045780)
- GLB1 (PMID 17075048)
- GPX4 (PMID 32942007)
- GSDMD (PMID 37473909)
- GSK3B (PMID 35385194)
- HSPA5 (PMID 25451566)
- IGF1R (PMID 38069837)
- IL17A (PMID 39613055)
- IL18 (PMID 36066211)
- KEAP1 (PMID 37586544)
- LDHA (PMID 27566995)
- MAP3K5 (PMID 16731828)
- MYLK (PMID 34464088)
- NAT2 (PMID 36156098)
- NFE2L1 (PMID 33838154)
- NFKB1 (PMID 18180316)
- NOS2 (PMID 22363694)
- NOS3 (PMID 10502298)
- PCK2 (PMID 24262486)
- PTEN (PMID 38088496)
- PTGS2 (PMID 14514642)
- SHC1 (PMID 21778425)
- SLC2A5 (PMID 8554516)
- SOX6 (PMID 36073553)
- STAT3 (PMID 24064760)
- TLR4 (PMID 38000455)
- TP53 (PMID 26188290)
- UCP2 (PMID 18167556)

The compound results in decreased expression of protein:
- HMOX1, NFE2L2, PPARG, PTGS2 (PMID 21333731)
- INSR, IRS1, IRS2, SLC2A2 (PMID 24262486)
- NPHS1, PPARGC1A, SLC2A4 (PMID 33957017)
- ACOX1, CPT1A (PMID 39059604)
- CDH1, KRT20 (PMID 21829520)
- CDKN1A, SOX2 (PMID 33992720)
- CTNNB1, FLT1 (PMID 35385194)
- FOXO3, SIRT3 (PMID 37417536)
- GPX4, SLC7A11 (PMID 39719253)
- IGF1R, NGF (PMID 23954465)
- OCLN, TJP1 (PMID 21617913)
- RUNX2, SPP1 (PMID 38000455)
- TLR2, TLR4 (PMID 20200188)
- ABCB1 (PMID 22363694)
- BCL2 (PMID 18088078)
- CAT (PMID 39579577)
- CAV1 (PMID 19816600)
- FOXP1 (PMID 31494106)
- GJA1 (PMID 20578705)
- GLO1 (PMID 19833897)
- MIR483 (PMID 38069837)
- MMP14 (PMID 21367880)
- NOS3 (PMID 15490108)
- NQO1 (PMID 37586544)
- PIM1 (PMID 27049278)
- PPARA (PMID 16600694)
- SHBG (PMID 17992261)
- SIRT1 (PMID 20068143)
- SRI (PMID 33930463)
- UCP3 (PMID 18167556)

The compound results in increased phosphorylation of protein:
- ESR1, GSK3B (PMID 23690508)
- IRS1, IRS2 (PMID 10430617)
- JUN, NFKBIA (PMID 19132243)
- MAPK1, MAPK3 (PMID 18057711)
- PRKCA, PRKCB (PMID 22162761)
- AKT1 (PMID 21333731)
- EIF2AK3 (PMID 39579577)
- ERN1 (PMID 39798073)
- HSPB1 (PMID 25373458)
- INSR (PMID 7826318)
- MAPK8 (PMID 36928891)
- MTOR (PMID 31494106)
- RAF1 (PMID 38156429)
- RELA (PMID 21682256)
- SMAD2 (PMID 21367880)
- SMAD3 (PMID 26045780)
- TBC1D4 (PMID 21559284)

The compound deficiency results in increased secretion of protein:
- ADIPOQ, CFL1, COL1A2, CTSL, ENO2, HSP90B1, HSPB1, PEBP1, PSMB5, S100A9, TAGLN, TIMP1, TXN, UCHL3, VIM (PMID 24802182)
- VEGFA (PMID 12147617)

The compound deficiency results in increased expression of protein:
- ALDH1B1, P4HA1, PEBP1 (PMID 22314686)
- ATF4, ATF6, HSPA5 (PMID 31022492)
- CAT, SIRT3, SOD2 (PMID 23494737)
- MAP1LC3B, SQSTM1 (PMID 34580807)
- NFE2L2, NQO1 (PMID 29649567)
- ACLY (PMID 26811028)
- SIRT1 (PMID 20195491)

The compound results in increased secretion of protein:
- ICAM1, IL6, SELE, VCAM1 (PMID 15304054)
- FN1, SERPINE1 (PMID 16320596)
- IL1B, TNF (PMID 30802477)
- CCL2 (PMID 16600694)
- CXCL8 (PMID 17665966)
- GPT (PMID 37586544)
- IL18 (PMID 35607288)
- INS (PMID 10430617)
- NAMPT (PMID 23536823)
- TGFB1 (PMID 17199790)

The compound deficiency results in decreased expression of protein:
- ACTB, NAPA, PSMA1, RPS12, RPSA, SEC13, SOD2 (PMID 22314686)
- HSPD1, NOS1, NOS3 (PMID 17855661)
- PNPLA2 (PMID 24802182)
- SQSTM1 (PMID 29649567)
- TXNIP (PMID 20195491)

The compound deficiency results in increased expression of mRNA:
- ACLY, MT-CO2, COX4I1, GOT1, MDH1, PPARGC1A, TFAM (PMID 26811028)
- HMOX1, NFE2L2 (PMID 29649567)
- HSPA5, VEGFA (PMID 12147617)
- SIRT1 (PMID 20195491)

The compound results in decreased phosphorylation of protein:
- MAPK1, MAPK14, MAPK3, RELA (PMID 20200188)
- ACACB, IRS1 (PMID 33957017)
- ACACA (PMID 18482975)
- AKT1 (PMID 21333731)
- GSK3B (PMID 23954465)
- NOS3 (PMID 11696579)

The compound deficiency affects the secretion of protein:
- APOE, AZGP1, C1S, COL1A1, COL3A1, COL4A2, COL5A1, COL6A1, COL6A2, HP (PMID 24802182)

The compound results in increased activity of protein:
- CASP3 (PMID 19767878)
- CAT (PMID 32602595)
- CKB (PMID 16621514)
- CS (PMID 32481596)
- GLB1 (PMID 35264022)
- LDHA (PMID 35385194)
- NAT2 (PMID 36156098)
- PARP1 (PMID 21031461)
- PRKCB (PMID 20578705)
- RELA (PMID 12388107)

The compound affects the localization of protein:
- GLI2, POU5F1 (PMID 33992720)
- NCF1, RAC1 (PMID 17916771)
- CTNNB1 (PMID 35385194)
- MLXIP (PMID 33930463)
- PARP1 (PMID 28478229)
- PDX1 (PMID 11574405)
- RELA (PMID 19557821)
- TP53 (PMID 24218232)

The compound deficiency results in decreased secretion of protein:
- C1R, CALU, ENO1, FN1, GSN, HIBCH, PTGDS, SERPINF1, SOD2 (PMID 24802182)

The compound results in decreased activity of protein:
- CAT, GSR (PMID 28911973)
- ACHE (PMID 26163454)
- HSF1 (PMID 34170685)
- KCNH2 (PMID 12531891)
- NR1I2 (PMID 21682256)
- SOD2 (PMID 23329836)
- TERT (PMID 35264022)

The compound results in increased expression of:
- ICAM1, SELE (PMID 22074828)
- CCND1 (PMID 23690508)
- FBXW12 (PMID 36073553)
- NFE2L2 (PMID 20103708)
- SHC1 (PMID 23993977)

The compound affects the expression of mRNA:
- BHLHA15, ID1 (PMID 39613055)
- ASNS (PMID 17409444)
- NR1H4 (PMID 36156098)
- SOD2 (PMID 32942007)

The compound results in increased cleavage of protein:
- CASP1, GSDMD (PMID 35607288)
- CASP3, CASP9 (PMID 30431688)
- CASP12 (PMID 39579577)

The compound results in decreased expression of protein modified form:
- INSR, IRS1, IRS2 (PMID 24262486)
- ACACA (PMID 33838154)

The compound deficiency results in increased phosphorylation of protein:
- EIF2AK3, EIF2S1, ERN1 (PMID 31022492)
- SIRT1 (PMID 26811028)

The compound affects the expression of protein:
- MKI67, MMP9, PCNA (PMID 39613055)
- HMOX1 (PMID 32942007)

The compound results in decreased secretion of protein:
- CEACAM1, TNFRSF11B (PMID 19924377)
- INS (PMID 15642492)

The compound deficiency results in increased degradation of protein:
- DDX3X, EIF4A1, EIF4H (PMID 30821613)

The compound deficiency results in increased activity of protein:
- MAPK1, MAPK14, MAPK3 (PMID 17309078)

The compound results in increased acetylation of protein:
- PARP1 (PMID 28478229)
- PPARGC1A (PMID 19071085)
- TP53 (PMID 20068143)

The compound deficiency results in decreased expression of mRNA:
- PPARGC1A (PMID 17855661)
- TWIST1 (PMID 35427737)
- TXNIP (PMID 20195491)

The compound results in increased expression of protein alternative form:
- CDKN2A (PMID 23494737)
- PRKCB (PMID 16285992)

The compound deficiency results in decreased activity of protein:
- KCNH2 (PMID 12531891)
- MMP9 (PMID 35427737)

The compound results in increased expression of protein modified form:
- PARP1 (PMID 24218232)
- STAT3 (PMID 24064760)

The compound results in decreased uptake of protein:
- ALB (PMID 16313995)

The compound results in increased metabolism of protein:
- ALB (PMID 12434198)

The compound deficiency affects the localization of protein:
- DAXX (PMID 14505347)

The compound affects the localization of protein alternative form:
- DGKD (PMID 22974639)

The compound results in increased degradation of protein:
- GJA1 (PMID 20578705)

The compound results in increased glycation of protein:
- HBA1 (PMID 26163454)

The compound binds to protein:
- HBB (PMID 28911973)

The compound results in decreased activity of promoter:
- HMOX1 (PMID 14766238)

The compound affects the susceptibility to protein:
- INS (PMID 30914352)

The compound results in decreased chemical synthesis of protein:
- INS (PMID 20520763)

The compound results in increased activity of promoter:
- INS (PMID 16489446)

The compound results in increased secretion of protein alternative form:
- INS (PMID 31776611)

The compound results in decreased degradation of mRNA:
- INSR (PMID 7826318)

The compound results in increased susceptibility to protein:
- LEP (PMID 11342529)

The compound deficiency results in increased expression of protein modified form:
- MAP1LC3B (PMID 34580807)

The compound results in decreased expression of:
- MIR203A (PMID 36073553)

The compound results in increased O-linked glycosylation of protein:
- NOS3 (PMID 11696579)

The compound results in increased localization of protein:
- RAC1 (PMID 17279352)

The compound results in increased stability of protein:
- SLC2A1 (PMID 11420438)

The compound binds to protein mutant form:
- SOD1 (PMID 12626432)

The compound deficiency affects the folding of protein:
- SOD2 (PMID 17309078)

The compound results in increased expression of mRNA alternative form:
- TAOK1 (PMID 38124441)

The compound affects the activity of protein:
- TCF19 (PMID 29042441)

The compound results in increased acetylation of promoter:
- TGFB1 (PMID 26045780)

The compound deficiency results in increased splicing of mRNA:
- XBP1 (PMID 31022492)

Interactions in context:
- [INS protein co-treated with the compound] results in increased expression of ACACA mRNA (PMID 19724016)
- PRKAA2 protein promotes the reaction [SIRT1 protein inhibits the reaction [the compound results in decreased phosphorylation of ACACA protein]] (PMID 18482975)
- [Pyruvic Acid co-treated with the compound] results in increased phosphorylation of ACACA protein (PMID 19071085)
- SIRT1 protein inhibits the reaction [the compound results in decreased phosphorylation of ACACA protein] (PMID 18482975)
- SRT1720 inhibits the reaction [[INS protein co-treated with the compound] results in increased expression of ACACA mRNA] (PMID 19724016)
- 6-chloro-2,3,4,9-tetrahydro-1H-carbazole-1-carboxamide inhibits the reaction [ACACB protein affects the reaction [the compound results in decreased expression of PPARGC1A protein]] (PMID 33957017)
- 6-chloro-2,3,4,9-tetrahydro-1H-carbazole-1-carboxamide inhibits the reaction [ACACB protein affects the reaction [the compound results in decreased expression of SIRT1 protein]] (PMID 33957017)
- ACACB protein affects the reaction [the compound results in decreased expression of NPHS1 protein] (PMID 33957017)
- ACACB protein affects the reaction [the compound results in decreased expression of PPARGC1A protein] (PMID 33957017)
- ACACB protein affects the reaction [the compound results in decreased expression of SIRT1 protein] (PMID 33957017)
- ACACB protein affects the reaction [the compound results in decreased expression of SLC2A4 protein] (PMID 33957017)
- ACACB protein affects the reaction [the compound results in decreased phosphorylation of AKT1 protein] (PMID 33957017)
- ACACB protein affects the reaction [the compound results in decreased phosphorylation of IRS1 protein] (PMID 33957017)
- [the compound co-treated with Palmitic Acid] results in decreased expression of ACADL mRNA (PMID 39265716)
- 2-(2,6-dimethyl-4-(3-(4-(methylthio)phenyl)-3-oxo-1-propenyl)phenoxyl)-2-methylpropanoic acid affects the reaction [[osteum co-treated with Palmitic Acid co-treated with the compound co-treated with INS protein co-treated with TNF protein co-treated with IL1B protein co-treated with TNF protein] results in decreased expression of ACADSB mRNA] (PMID 32613381)
- [osteum co-treated with Palmitic Acid co-treated with the compound co-treated with INS protein co-treated with TNF protein co-treated with IL1B protein co-treated with TNF protein] results in decreased expression of ACADSB mRNA (PMID 32613381)
- Rosiglitazone affects the reaction [[osteum co-treated with Palmitic Acid co-treated with the compound co-treated with INS protein co-treated with TNF protein co-treated with IL1B protein co-treated with TNF protein] results in decreased expression of ACADSB mRNA] (PMID 32613381)
- Enalaprilat inhibits the reaction [the compound results in increased expression of ACE protein] (PMID 16452552)
- Ascorbic Acid inhibits the reaction [the compound results in decreased activity of ACHE protein] (PMID 26163454)
- Ditiocarb inhibits the reaction [YY1 protein inhibits the reaction [jujuboside A inhibits the reaction [Fatty Acids, Nonesterified promotes the reaction [the compound results in decreased expression of ACOX1 protein]]]] (PMID 39059604)
- Fatty Acids, Nonesterified promotes the reaction [the compound results in decreased expression of ACOX1 protein] (PMID 39059604)
- [the compound co-treated with Palmitic Acid] results in decreased expression of ACOX1 mRNA (PMID 39265716)
- jujuboside A inhibits the reaction [Fatty Acids, Nonesterified promotes the reaction [the compound results in decreased expression of ACOX1 protein]] (PMID 39059604)
- YY1 protein inhibits the reaction [jujuboside A inhibits the reaction [Fatty Acids, Nonesterified promotes the reaction [the compound results in decreased expression of ACOX1 protein]]] (PMID 39059604)
- [the compound co-treated with Palmitic Acid] results in decreased expression of ACSL1 mRNA (PMID 39265716)
- 4-(4-((5-(4,5-dimethyl-2-nitrophenyl)-2-furanyl)methylene)-4,5-dihydro-3-methyl-5-oxo-1H-pyrazol-1-yl)benzoic acid inhibits the reaction [the compound results in increased expression of ACTA2 protein] (PMID 26045780)
- aucubin inhibits the reaction [[the compound co-treated with TGFB1 protein] results in increased expression of ACTA2 protein] (PMID 35961541)
- DKK1 protein inhibits the reaction [the compound results in increased expression of ACTA2 mRNA] (PMID 29163160)
- DKK1 protein inhibits the reaction [the compound results in increased expression of ACTA2 protein] (PMID 29163160)
- [the compound co-treated with TGFB1 protein] results in increased expression of ACTA2 protein (PMID 21829520, 35961541)
- MAPK14 protein promotes the reaction [[the compound co-treated with TGFB1 protein] results in increased expression of ACTA2 protein] (PMID 21829520)
- MAPK14 protein promotes the reaction [the compound results in increased expression of ACTA2 protein] (PMID 21829520)
- avobenzone promotes the reaction [[the compound co-treated with Dexamethasone co-treated with 1-Methyl-3-isobutylxanthine co-treated with INS1 protein] results in increased expression of ADIPOQ mRNA] (PMID 32407875)
- avobenzone promotes the reaction [[the compound co-treated with Dexamethasone co-treated with 1-Methyl-3-isobutylxanthine co-treated with INS1 protein] results in increased expression of ADIPOQ protein] (PMID 32407875)
- butylbenzyl phthalate promotes the reaction [[the compound co-treated with Dexamethasone co-treated with 1-Methyl-3-isobutylxanthine co-treated with INS1 protein] results in increased expression of ADIPOQ protein] (PMID 32407875)
- Diethylhexyl Phthalate promotes the reaction [[the compound co-treated with Dexamethasone co-treated with 1-Methyl-3-isobutylxanthine co-treated with INS1 protein] results in increased expression of ADIPOQ protein] (PMID 32407875)
- dioxybenzone promotes the reaction [[the compound co-treated with Dexamethasone co-treated with 1-Methyl-3-isobutylxanthine co-treated with INS1 protein] results in increased expression of ADIPOQ mRNA] (PMID 32407875)
- dioxybenzone promotes the reaction [[the compound co-treated with Dexamethasone co-treated with 1-Methyl-3-isobutylxanthine co-treated with INS1 protein] results in increased expression of ADIPOQ protein] (PMID 32407875)
- [the compound co-treated with Dexamethasone co-treated with 1-Methyl-3-isobutylxanthine co-treated with INS1 protein] results in increased expression of ADIPOQ mRNA (PMID 32407875)
- [the compound co-treated with Dexamethasone co-treated with 1-Methyl-3-isobutylxanthine co-treated with INS1 protein] results in increased expression of ADIPOQ protein (PMID 32407875)
- oxybenzone promotes the reaction [[the compound co-treated with Dexamethasone co-treated with 1-Methyl-3-isobutylxanthine co-treated with INS1 protein] results in increased expression of ADIPOQ mRNA] (PMID 32407875)
- oxybenzone promotes the reaction [[the compound co-treated with Dexamethasone co-treated with 1-Methyl-3-isobutylxanthine co-treated with INS1 protein] results in increased expression of ADIPOQ protein] (PMID 32407875)
- Pioglitazone promotes the reaction [[the compound co-treated with Dexamethasone co-treated with 1-Methyl-3-isobutylxanthine co-treated with INS1 protein] results in increased expression of ADIPOQ protein] (PMID 32407875)
- tributyltin promotes the reaction [[the compound co-treated with Dexamethasone co-treated with 1-Methyl-3-isobutylxanthine co-treated with INS1 protein] results in increased expression of ADIPOQ protein] (PMID 32407875)
- GLO1 inhibits the reaction [the compound promotes the reaction [RELA protein binds to AGER promoter]] (PMID 19833897)
- GLO1 inhibits the reaction [the compound results in increased expression of AGER mRNA] (PMID 19833897)
- GLO1 inhibits the reaction [the compound results in increased expression of AGER protein] (PMID 19833897)
- the compound promotes the reaction [RELA protein binds to AGER promoter] (PMID 19833897)
- Luteolin inhibits the reaction [the compound results in increased expression of AGER mRNA] (PMID 19557821)
- Quercetin inhibits the reaction [the compound results in increased expression of AGER mRNA] (PMID 19557821)
- RELA promotes the reaction [the compound results in increased expression of AGER mRNA] (PMID 19833897)
- Rutin inhibits the reaction [the compound results in increased expression of AGER mRNA] (PMID 19557821)
- SOD2 inhibits the reaction [the compound results in increased expression of AGER mRNA] (PMID 19833897)
- SOD2 inhibits the reaction [the compound results in increased expression of AGER protein] (PMID 19833897)
- UCP1 inhibits the reaction [the compound results in increased expression of AGER mRNA] (PMID 19833897)
- UCP1 inhibits the reaction [the compound results in increased expression of AGER protein] (PMID 19833897)
- AGL protein results in increased uptake of the compound (PMID 24700805)
- 1,2-Dihydroxybenzene-3,5-Disulfonic Acid Disodium Salt inhibits the reaction [the compound promotes the reaction [AGT protein results in increased phosphorylation of JAK2 protein]] (PMID 15677497)
- (3,4-dihydroxyphenylamino)-2-imidazoline inhibits the reaction [the compound promotes the reaction [AGT protein results in increased phosphorylation of JAK2 protein]] (PMID 15677497)
- acetovanillone inhibits the reaction [the compound promotes the reaction [AGT protein results in increased phosphorylation of JAK2 protein]] (PMID 15677497)
- Enalaprilat inhibits the reaction [the compound results in increased expression of AGT protein] (PMID 16452552)
- the compound promotes the reaction [AGT protein results in increased expression of CCL2 mRNA] (PMID 19225232)
- the compound promotes the reaction [AGT protein results in increased expression of EGR1 mRNA] (PMID 19225232)
- the compound promotes the reaction [AGT protein results in increased expression of FOSL1 mRNA] (PMID 19225232)
- the compound promotes the reaction [AGT protein results in increased expression of KLF10 mRNA] (PMID 19225232)
- the compound promotes the reaction [AGT protein results in increased expression of LIF mRNA] (PMID 19225232)
- the compound promotes the reaction [AGT protein results in increased phosphorylation of JAK2 protein] (PMID 15677497)
- Rotenone inhibits the reaction [the compound promotes the reaction [AGT protein results in increased phosphorylation of JAK2 protein]] (PMID 15677497)
- Simvastatin promotes the reaction [the compound promotes the reaction [AGT protein results in increased expression of PTGS2 mRNA]] (PMID 19225232)
- [Valsartan co-treated with Simvastatin] inhibits the reaction [the compound promotes the reaction [AGT protein results in increased expression of CCL2 mRNA]] (PMID 19225232)
- [Valsartan co-treated with Simvastatin] inhibits the reaction [the compound promotes the reaction [AGT protein results in increased expression of LIF mRNA]] (PMID 19225232)
- Valsartan inhibits the reaction [the compound promotes the reaction [AGT protein results in increased expression of CCL2 mRNA]] (PMID 19225232)
- Valsartan inhibits the reaction [the compound promotes the reaction [AGT protein results in increased expression of EGR1 mRNA]] (PMID 19225232)
- Valsartan inhibits the reaction [the compound promotes the reaction [AGT protein results in increased expression of KLF10 mRNA]] (PMID 19225232)
- Valsartan inhibits the reaction [the compound promotes the reaction [AGT protein results in increased expression of LIF mRNA]] (PMID 19225232)
- Valsartan inhibits the reaction [the compound promotes the reaction [AGT protein results in increased phosphorylation of JAK2 protein]] (PMID 15677497)
- Enalaprilat inhibits the reaction [the compound results in increased expression of AGTR1 protein] (PMID 16452552)
- 4,7-phenanthroline inhibits the reaction [AHR promotes the reaction [Tetrachlorodibenzodioxin results in decreased uptake of the compound]] (PMID 8738555)
- AHR promotes the reaction [Tetrachlorodibenzodioxin results in decreased uptake of the compound] (PMID 8738555)
- alpha-naphthoflavone inhibits the reaction [AHR promotes the reaction [Tetrachlorodibenzodioxin results in decreased uptake of the compound]] (PMID 8738555)
- AKR1B1 protein promotes the reaction [the compound results in increased abundance of Sorbitol] (PMID 25451566)
- 2-(1,3-benzodioxol-5-yl)-N-(5-methyl-4-(1-(2-methylbenzoyl)-2,3-dihydroindol-5-yl)-1,3-thiazol-2-yl)acetamide inhibits the reaction [ginsenoside Rg3 inhibits the reaction [the compound results in increased phosphorylation of AKT1 protein]] (PMID 39579577)
- 2-(4-morpholinyl)-8-phenyl-4H-1-benzopyran-4-one inhibits the reaction [Resveratrol inhibits the reaction [the compound results in decreased phosphorylation of AKT1 protein]] (PMID 27049278)
- 2-(4-morpholinyl)-8-phenyl-4H-1-benzopyran-4-one inhibits the reaction [spiraeoside inhibits the reaction [the compound results in decreased phosphorylation of AKT1 protein]] (PMID 32602595)
- 2-chloro-5-nitrobenzanilide inhibits the reaction [Rosiglitazone inhibits the reaction [the compound results in decreased phosphorylation of AKT1 protein]] (PMID 21333731)
- albiflorin inhibits the reaction [[Palmitic Acid co-treated with the compound] results in increased phosphorylation of AKT1 protein] (PMID 37523837)
- Berberine inhibits the reaction [the compound results in decreased phosphorylation of AKT1 protein] (PMID 23954465)
- Captopril inhibits the reaction [the compound results in increased expression of AKT1 mRNA] (PMID 38115276)
- Fluorometholone inhibits the reaction [the compound results in decreased phosphorylation of AKT1 protein] (PMID 35264022)
- ginsenoside Rg3 inhibits the reaction [the compound results in increased phosphorylation of AKT1 protein] (PMID 39579577)
- [the compound affects the susceptibility to INS protein] which affects the phosphorylation of AKT1 protein (PMID 30914352)
- [the compound co-treated with Cadmium] results in increased phosphorylation of AKT1 protein (PMID 39191366)
- [the compound deficiency co-treated with Oxygen deficiency] results in decreased phosphorylation of AKT1 protein (PMID 38528077)
- the compound inhibits the reaction [INS protein results in increased phosphorylation of AKT1 protein] (PMID 21031461)
- HAGLR protein affects the reaction [the compound results in decreased phosphorylation of AKT1 protein] (PMID 38088496)
- HAGLR protein inhibits the reaction [MIR106B inhibits the reaction [the compound results in decreased phosphorylation of AKT1 protein]] (PMID 38088496)
- huai qi huang inhibits the reaction [the compound results in increased expression of AKT1 mRNA] (PMID 38115276)
- Metformin inhibits the reaction [the compound results in increased phosphorylation of AKT1 protein] (PMID 16385087)
- MIR106B inhibits the reaction [the compound results in decreased phosphorylation of AKT1 protein] (PMID 38088496)
- N-(oxo-5,6-dihydrophenanthridin-2-yl)-N,N-dimethylacetamide hydrochloride inhibits the reaction [the compound inhibits the reaction [INS protein results in increased phosphorylation of AKT1 protein]] (PMID 21031461)
- nuciferine inhibits the reaction [[the compound deficiency co-treated with Oxygen deficiency] results in decreased phosphorylation of AKT1 protein] (PMID 38528077)
- [Palmitic Acid co-treated with the compound] results in increased phosphorylation of AKT1 protein (PMID 37523837)

Compound: Glucose (MeSH D005947)
